cortisol(in) + ATP + H2O = cortisol(out) + ADP + phosphate + H(+)
Rhea reaction RHEA:86979

Participants:
- cortisol (inside): CHEBI:17650; formula C21H30O5, charge 0; SMILES C[C@]12CCC(=O)C=C1CC[C@@H]1[C@@H]2[C@@H](O)C[C@@]2(C)[C@H]1CC[C@]2(O)C(=O)CO
- ATP [ATP(4−)]: CHEBI:30616; formula C10H12N5O13P3, charge -4; SMILES Nc1ncnc2c1ncn2[C@@H]1O[C@H](COP(=O)([O-])OP(=O)([O-])OP(=O)([O-])[O-])[C@@H](O)[C@H]1O
- H2O [water]: CHEBI:15377; formula H2O, charge 0; SMILES O
- cortisol (outside): CHEBI:17650; formula C21H30O5, charge 0; SMILES C[C@]12CCC(=O)C=C1CC[C@@H]1[C@@H]2[C@@H](O)C[C@@]2(C)[C@H]1CC[C@]2(O)C(=O)CO
- ADP [ADP(3−)]: CHEBI:456216; formula C10H12N5O10P2, charge -3; SMILES Nc1ncnc2c1ncn2[C@@H]1O[C@H](COP(=O)([O-])OP(=O)([O-])[O-])[C@@H](O)[C@H]1O
- phosphate [hydrogenphosphate]: CHEBI:43474; formula HO4P, charge -2; SMILES O=P([O-])([O-])O
- H(+) [hydron]: CHEBI:15378; formula H, charge 1; SMILES [H+]
Reaction SMILES (left to right): [H][C@@]12CC[C@](O)(C(=O)CO)[C@@]1(C)C[C@H](O)[C@@]1([H])[C@@]2([H])CCC2=CC(=O)CC[C@@]21C.NC1=NC=NC2=C1N=CN2[C@@H]1O[C@H](COP(=O)([O-])OP(=O)([O-])OP(=O)([O-])[O-])[C@@H](O)[C@H]1O.[H]O[H]>>[H][C@@]12CC[C@](O)(C(=O)CO)[C@@]1(C)C[C@H](O)[C@@]1([H])[C@@]2([H])CCC2=CC(=O)CC[C@@]21C.NC1=NC=NC2=C1N=CN2[C@@H]1O[C@H](COP(=O)([O-])OP(=O)([O-])[O-])[C@@H](O)[C@H]1O.O=P([O-])([O-])O.[H+]
Status: approved, transport across a membrane, chemically balanced.

Literature: PMID:11356720, PMID:1360010, PMID:14661924, PMID:21182940
